A KEGG ortholog group

Pathways:
- Viral genome structure (map03230)
- Viral replication (map03240)
- Virion - Coronavirus (map03262)
- Coronavirus disease - COVID-19 (map05171)

Networks:
- SARS coronavirus 2 (SARS-CoV-2) (nt06171)
- TLR signaling (nt06517)
- RLR signaling (nt06519)
- SARS-CoV-2 nsp6 and ORF6 to RIG-I-IRF7/3 signaling pathway (N01319)
- SARS-CoV-2 nsp1/6/13, ORF3a/6/7b and M to IFN signaling pathway (N01321)
- SARS-CoV-2 nsp6/13 and ORF7a/7b to IFN signaling pathway (N01322)

Functional classification:
- KEGG Orthology (KO) > Brite Hierarchies > Viral protein families > Viral proteins
- Viral proteins > +ssRNA viruses > Coronavirus

The ortholog described above: SARS coronavirus non-structural protein 6
KEGG ortholog K25016
Symbol: nsp6

References:
- Yoshimoto FK. The Proteins of Severe Acute Respiratory Syndrome Coronavirus-2 (SARS CoV-2 or n-COV19), the Cause of COVID-19. Protein J 39:198-216 (2020) doi:10.1007/s10930-020-09901-4
